MNXR193318: 3-hydroxyacyl-[acyl-carrier-protein] dehydratase

Reaction: a (2E)-15-methylhexadec-2-enoyl-[acp] (MNXM1133800) + H2O (WATER) = a (3R)-3-hydroxy-15-methylhexadecanoyl-[acp] (MNXM1133871)
Mass and charge balanced.
Compounds:
- a (2E)-15-methylhexadec-2-enoyl-[acp] (MNXM1133800; metacycM:15-Methyl-Hexadec-2-enoyl-ACPs), C31H55N3O9PS*2, charge -1, SMILES [*]N[C@@H](COP(=O)([O-])OCC(C)(C)[C@@H](O)C(=O)NCCC(=O)NCCSC(=O)/C=C/CCCCCCCCCCCC(C)C)C([*])=O
- H2O (WATER; mnx:WATER), H2O, charge 0, SMILES [H]O[H]
- a (3R)-3-hydroxy-15-methylhexadecanoyl-[acp] (MNXM1133871; metacycM:3-Hydroxy-15-Methylhexadecanoyl-ACPs), C31H57N3O10PS*2, charge -1, SMILES [*]N[C@@H](COP(=O)([O-])OCC(C)(C)[C@@H](O)C(=O)NCCC(=O)NCCSC(=O)C[C@H](O)CCCCCCCCCCCC(C)C)C([*])=O
EC numbers: 4.2.1.59 (3-hydroxyacyl-[acyl-carrier-protein] dehydratase)

The same reaction in each source database:
- MetaCyc RXN-21671: a (3R)-3-hydroxy-15-methylhexadecanoyl-[acp] => a (2E)-15-methylhexadec-2-enoyl-[acp] + H2O
